Notch
Source: NetPath, through Pathway Commons. Organism: Homo sapiens.
Pathway Commons derived these pairs by rule from the database's reactions. Any PMIDs belong to those reactions, and may not test the pair.

Network:
- ADAM10 changes the state of DLL1 [PMID 9244301, 10882063, 10958687, 12354787, 12794186, 16738328 and 5 more].
- ADAM17 changes the state of NOTCH1 [PMID 1831692, 9244301, 10882062, 10882063, 11799064, 12354787 and 6 more].
- Each of APH1A, APH1B, NCSTN, PSENEN changes the state of APP [PMID 10423252, 11847218, 12011466, 12515826, 12829747, 16174740 and 3 more]; DLL1 [PMID 12297508, 12551931, 12794186, 12826675, 14566063, 15274632]; JAG2 [PMID 12551931]; NOTCH1 [PMID 8643690, 9620803, 10206645, 10593990, 10879540, 10882062 and 11 more]; NOTCH2 [PMID 9620803, 10206645, 10958687, 11459941, 11518718, 12209127 and 5 more]; NOTCH3 [PMID 11459941, 11518718, 12297508, 14566063, 15274632, 19640841 and 1 more]; NOTCH4 [PMID 11459941, 11518718, 12297508, 14566063, 15123653, 15274632].
- Each of CUL1, SKP1 changes the state of NOTCH1 [PMID 11425854, 11461910, 11585921]; NOTCH4 [PMID 11585921, 14672936, 15592418]; TCF3 [PMID 14592976].
- FBXW7 changes the state of NOTCH1 [PMID 9389650, 11425854, 11461910, 11585921, 11818085, 12651094 and 2 more]; NOTCH4 [PMID 9389650, 11585921, 11818085, 12651094, 14672936, 14986688 and 2 more].
- FURIN changes the state of NOTCH1 [PMID 9244302, 9653148, 9727485, 10075724, 10221902, 10669757 and 8 more].
- ITCH changes the state of NOTCH1 [PMID 10353900, 10940313, 11818085, 12651094, 12682059, 14986688 and 2 more].
- LFNG changes the state of NOTCH1 [PMID 9187150, 9207795, 10734111, 10934472, 10935626, 10935637 and 4 more]; NOTCH2 [PMID 9187150, 9207795, 10734111, 10934472, 10935626, 10935637 and 5 more].
- MFNG changes the state of DLL1, JAG1 [PMID 12036964]; NOTCH2 [PMID 9187150, 9207795, 10935626, 10935637, 11346656, 12464310 and 2 more].
- NUMB changes the state of NOTCH1 [PMID 10940313, 12682059, 18628966, 19567869].
- POFUT1 changes the state of DLL1, JAG1 [PMID 12036964]; NOTCH1 [PMID 11524432, 12486116, 12697902, 15692013, 18347015, 21464368].
- PSEN1 changes the state of APP [PMID 12011466, 12805356, 15699049, 16266835, 16325427, 16404590 and 7 more]; DLL1, JAG2 [PMID 12551931]; NOTCH1 [PMID 9620803, 10206645, 10879540, 10882062, 11408475, 12209127 and 9 more]; NOTCH2 [PMID 9620803, 10206645, 11518718, 12209127, 12651094, 14567914 and 4 more]; NOTCH3 [PMID 11518718, 12651094, 14973298, 14986688, 15288257, 19640841 and 1 more]; NOTCH4 [PMID 11518718, 12651094, 14973298, 14986688, 15123653, 15288257].
- PSEN2 changes the state of APP [PMID 12011466]; DLL1, JAG2 [PMID 12551931]; NOTCH1 [PMID 9620803, 10206645, 10879540, 11408475, 12209127, 12651094 and 6 more]; NOTCH2 [PMID 9620803, 10206645, 11518718, 12209127, 12651094, 14567914 and 4 more]; NOTCH3 [PMID 11518718, 12651094, 14973298, 14986688, 15288257, 19640841 and 1 more]; NOTCH4 [PMID 11518718, 12651094, 14973298, 14986688, 15123653, 15288257].
- Each of RBX1, SKP2 changes the state of TCF3 [PMID 14592976].
- GSK3B controls phosphorylation of NOTCH2 [PMID 12794074].
- MAPK1 controls phosphorylation of TCF3 [PMID 12810726, 14592976, 19276368, 19690332, 19801649, 21552520 and 2 more].
- MAPK3 controls phosphorylation of TCF3 [PMID 14592976].
- Found in complexes with one another: APH1A, APH1B, NCSTN, PSEN1, PSEN2, PSENEN [PMID 10206645, 12297508, 12740439, 12794186, 14681455, 15274632 and 5 more].
- Found in complexes with one another: CUL1, RBX1, SKP1, SKP2 [PMID 9736735, 9990852, 10097128, 10230406, 10471509, 10644755 and 104 more].
- Found in complexes with one another: CUL1, FBXW7, SKP1 [PMID 11565034, 11585921, 14681455, 15520277, 17298674, 24298052 and 2 more].
- Found in complexes with one another: NOTCH1, RBPJ [PMID 11390662, 11997524, 12374742, 12913000, 14681455, 15546612 and 3 more].
- Found in complexes with one another: NOTCH2, RBPJ.
- Found in complexes with one another: NOTCH3, RBPJ.
- Found in complexes with one another: NOTCH4, RBPJ.
- Found in complexes with one another: EP300, KAT2B, SMAD1 [PMID 9267036, 10205054, 10232991, 10673036, 11752591, 16332960 and 1 more].
- Found in complexes with one another: LCK, PIK3R1, PIK3R2 [PMID 14583609, 17634955].
- Found in complexes with one another: GSK3B, NOTCH2.
- Found in complexes with one another: ITCH, NUMB.
- AKT1 interacts with PIK3R1 [PMID 10527852, 16507111, 16799564, 19117013, 28205554].
- APP interacts with NUMBL [PMID 12011466]; NUMB [PMID 12011466, 21832049, 25241761, 32814053].
- ASCL1 interacts with EP300 [PMID 11564735].
- BLOC1S1 interacts with NOTCH1 [PMID 10747963].
- CCN3 interacts with NOTCH1 [PMID 12050162].
- CIR1 interacts with HDAC2 [PMID 9874765, 10644367, 12223465]; RBPJ [PMID 9874765]; SAP30 [PMID 9874765, 11000236, 12223465].
- CNTN1 interacts with NOTCH1, NOTCH2 [PMID 14567914].
- DLL1 interacts with NOTCH1 [PMID 11006133, 18676613]; NOTCH2 [PMID 9244302, 10934472, 10958687, 11346656]; NOTCH3 [PMID 11006133, 12482954, 17143535]; PSEN1 [PMID 12794186].
- DLL3 interacts with NOTCH1 [PMID 18676613, 21147753].
- DLL4 interacts with NOTCH4 [PMID 11739188, 12814948].
- DTX1 interacts with EP300 [PMID 11564735]; NOTCH1 [PMID 11226752, 11564735, 11731257, 11869684, 17573339, 20208568 and 1 more].
- EP300 interacts with NOTCH1 [PMID 11604511, 14500836, 19838210, 22100894].
- FBXW7 interacts with NOTCH1 [PMID 11425854, 11461910, 11585921, 17526737, 17646408, 17646409 and 20 more]; NOTCH4 [PMID 11585921, 18094723]; SKP1 [PMID 11565034, 11585921, 12628165, 15070733, 17434132, 19412162 and 25 more].
- FHL1 interacts with RBPJ [PMID 9418910, 14999091, 15710417, 24952875, 25609649, 36129980]; RING1 [PMID 12545215, 14999091, 15367343, 15710417].
- GSK3B interacts with NOTCH2 [PMID 12794074].
- HDAC1 interacts with MAGEA1 [PMID 15316101]; NCOR2 [PMID 9694793, 9753732, 10944117, 11013263, 11739383, 16481466 and 1 more]; RBPJ [PMID 9694793, 10364319, 35831314, 36129980].
- HES1 interacts with HES6 [PMID 10851137, 17586813, 17868320, 33961781]; HEY2 [PMID 11486045, 12548545]; JAK2 [PMID 15156153, 20545770, 21078177]; STAT3 [PMID 15156153].
- HES5 interacts with JAK2, STAT3 [PMID 15156153].
- HEY2 interacts with NCOR1 [PMID 11486045, 19995916]; SIN3A [PMID 11486045].
- ITCH interacts with NOTCH1 [PMID 10940313, 12682059, 23886940]; NUMB [PMID 12682059, 18628966, 20818436].
- JAG1 interacts with NOTCH1 [PMID 11006133, 18660822, 20720151, 21820430, 23086448]; NOTCH2 [PMID 10551863, 10934472, 10958687, 11346656]; NOTCH3 [PMID 11006133, 14714274, 18632624, 22487239].
- JAG2 interacts with NOTCH1 [PMID 11006133]; NOTCH2 [PMID 10958687, 18458347]; NOTCH3 [PMID 10383933, 11006133, 17081781].
- JAK2 interacts with STAT3 [PMID 9211920, 10925297, 12674509, 15156153, 15284024, 16306356 and 9 more].
- KAT2B interacts with NOTCH1 [PMID 10747963, 14500836]; NOTCH3 [PMID 11404076]; SMAD1 [PMID 14500836].
- LCK interacts with NOTCH1 [PMID 12682059, 14583609].
- LEF1 interacts with NOTCH1 [PMID 11604490].
- MAML1 interacts with NOTCH1 [PMID 11101851, 11390662, 11997524, 12370315, 12644465, 16530044 and 13 more]; NOTCH2, NOTCH3, NOTCH4 [PMID 11101851]; RBPJ [PMID 11997524, 12370315, 12644465, 16530044, 17284587, 19907488 and 12 more].
- MAML2 interacts with NOTCH1, NOTCH2, NOTCH3, NOTCH4, RBPJ [PMID 12370315, 19995916, 20361945].
- MAML3 interacts with NOTCH1 [PMID 12370315, 19995916, 20361945, 23022380]; NOTCH2, NOTCH3, NOTCH4 [PMID 12370315, 19995916, 20361945]; RBPJ [PMID 12370315, 19995916, 20361945, 36129980].
- MEF2C interacts with NOTCH1 [PMID 10082551].
- NCOR1 interacts with RBPJ [PMID 9694793, 19165418].
- NCOR2 interacts with RBPJ [PMID 9694793, 10713164, 11404076, 11509665, 12374742, 21475249 and 1 more]; SNW1 [PMID 10644367, 10713164, 11509665, 14985122, 20467437].
- NFKB1 interacts with NOTCH1 [PMID 8642313, 11418662, 16319921].
- NOTCH1 interacts with NUMBL [PMID 9169836, 17116748]; NUMB [PMID 8755477, 12682059, 23252402]; PIK3R1, PIK3R2 [PMID 12682059, 14583609]; PSEN1 [PMID 10077672, 14622115, 28351972]; PSEN2 [PMID 10497236, 11090127, 11518718, 20361945]; RBPJ [PMID 7566092, 8749394, 9111040, 10713164, 11390662, 11511084 and 30 more]; SMAD1 [PMID 14500836]; SMAD3 [PMID 14638857]; SNW1 [PMID 10713164, 11404076, 15546612, 17573339]; WDR12 [PMID 11827460]; YY1 [PMID 12913000].
- NOTCH2 interacts with PSEN1 [PMID 11518718, 19723764]; PSEN2 [PMID 11090127, 11518718, 11544033, 20361945]; RBPJ [PMID 9032325, 11518718, 25609649, 26186194, 26496610, 28514442 and 1 more].
- NOTCH3 interacts with PSEN1, PSEN2 [PMID 11090127, 11518718, 20361945]; RBPJ [PMID 10433920, 11404076, 11518718, 25356737, 25609649, 26186194 and 2 more]; SNW1 [PMID 10713164, 11404076].
- NOTCH4 interacts with PSEN1 [PMID 11090127, 11518718, 20361945]; PSEN2 [PMID 11518718]; RBPJ [PMID 11518718, 15187023, 18836481].
- RBPJ interacts with SNW1 [PMID 10644367, 10713164, 12374742]; SPEN [PMID 12374742, 12594956, 18332109, 21102556, 25609649, 26186194 and 4 more].
- SKP2 interacts with TCF3 [PMID 14592976, 15456869].

Genes (74): ADAM10, ADAM17, AKT1, APH1A, APH1B, APP, ASCL1, BLOC1S1, CCN3, CIR1, CNTN1, CUL1, DLL1, DLL3, DLL4, DTX1, EP300, FBXW7, FHL1, FURIN, GSK3B, HDAC1, HDAC2, HES1, HES5, HES6, HEY2, ITCH, JAG1, JAG2, JAK2, KAT2B, LCK, LEF1, LFNG, MAGEA1, MAML1, MAML2, MAML3, MAPK1, MAPK3, MEF2C, MFNG, NCOR1, NCOR2, NCSTN, NFKB1, NOTCH1, NOTCH2, NOTCH3, NOTCH4, NUMB, NUMBL, PIK3R1, PIK3R2, POFUT1, PSEN1, PSEN2, PSENEN, RBPJ, RBX1, RING1, SAP30, SIN3A, SKP1, SKP2, SMAD1, SMAD3, SNW1, SPEN, STAT3, TCF3, WDR12, YY1